Reaction catalysed:
- (11Z)-hexadecenoyl-CoA + AH2 + O2 = (10E,12Z)-hexadecadienoyl-CoA + A + 2 H2O
Rhea reactions: (11Z)-hexadecenoyl-CoA + AH2 + O2 = (10E,12Z)-hexadecadienoyl-CoA + A + 2 H2O (RHEA:46444)
Cofactors recorded on its proteins: Fe(2+) (1)

Swiss-Prot proteins (1 in 1 organisms):
- Bombyx mori (Silk moth): desat1 (Q75PL7)

This is EC 1.14.19.15, (11Z)-hexadec-11-enoyl-CoA conjugase.
Class: Oxidoreductases (EC 1.-.-.-) > Acting on paired donors, with incorporation or reduction of molecular oxygen. The oxygen incorporated need not be derived from O2 (EC 1.14.-.-) > With oxidation of a pair of donors resulting in the reduction of molecular oxygen to two molecules of water (EC 1.14.19.-)
Comments:
- The enzyme, characterized from the silk moth Bombyx mori, catalyzes a step in the pathway for the biosynthesis of bombykol, a sex pheromone produced by the moth.
- The enzyme converts a single cis double bond at position 11 of (11Z)-hexadec-11-enoyl-CoA into conjugated 10 trans and 12 cis double bonds.
- Prior to catalyzing this reaction, the enzyme catalyzes the introduction of the cis bond in position 11 (cf. EC 1.14.19.5).
